Ortholog: sperm acrosome membrane-associated protein 3
KEGG ortholog K24198
Symbol: SPACA3

[Functional classification]
- KEGG Orthology (KO) > Brite Hierarchies > Protein families: signaling and cellular processes > Cilium and associated proteins
- Cilium and associated proteins > Motile cilia and associated proteins > Sperm associated proteins

[Genes in model organisms]
- Homo sapiens (human): SPACA3
- Mus musculus (house mouse): Spaca3
- Rattus norvegicus (rat): Spaca3

[Cross-references]
- CAZy: GH22

[References]
- Mandal A et al. SLLP1, a unique, intra-acrosomal, non-bacteriolytic, c lysozyme-like protein of human spermatozoa. Biol Reprod 68:1525-37 (2003) PMID:12606493
